Left side:
- 3,4-epoxy-1-cyclohexene: CHEBI:229725; formula C6H8O, charge 0; SMILES C1=CC2OC2CC1
- H2O [water]: CHEBI:15377; formula H2O, charge 0; SMILES O
Right side:
- cyclohex-3-ene-1,2-diol: CHEBI:231715; formula C6H10O2, charge 0; SMILES OC1C=CCCC1O
Reaction SMILES (left to right): C1=CC2OC2CC1.[H]O[H]>>OC1C=CCCC1O
Status: approved, chemically balanced.

Enzymes curated in Swiss-Prot (1 proteins, 1 organisms):
- Caballeronia sordidicola (Burkholderia sordidicola): PAMC26510_32755, Epoxide hydrolase (A0A242M8J4; experimental; PMID:38423431)

Literature: PMID:38423431

These participants make up RHEA:80799: 3,4-epoxy-1-cyclohexene + H2O = cyclohex-3-ene-1,2-diol
Gene Ontology function: GO:0004301 epoxide hydrolase activity
Specific form of: an epoxide + H2O = an ethanediol (RHEA:19037)
